Curated chemical-gene interactions, Comparative Toxicogenomics Database
Organism: Homo sapiens

The compound results in increased activity of protein:
- ABCB1 (PMID 23273999)

Compound: N-(1-phenylcyclohexyl)-3-ethoxypropanamine (MeSH C522231)
